Organism: Mus musculus
Assembly: Heterotetramer

Components:
1. Casp8 processed chain (Caspase-8, UniProt O89110-PRO_0000004633), 2 copies
2. Casp8 processed chain (Caspase-8, UniProt O89110-PRO_0000004635), 2 copies

EC: 3.4.22.61
Evidence: biological system reconstruction evidence based on orthology evidence used in manual assertion (ECO:0005544)

Complex: Caspase-8 complex
Complex Portal accession: CPX-3663
Also called: Initiator Caspase-8; Active Caspase-8; Active Caspase 8; Initiator Caspase 8

Cysteine protease that specifically cleaves substrates with an aspartic acid residue at the P(1) position and has an optimal recognition motif that incorporates four amino acid residues N-terminal to the cleavage site. Caspase-8 is an initiator enzyme in death receptors induced pathways of which the downstream executioner Caspase-3 (CPX-3803) is a physiological target. It is activated via proteolytic cleavage by the DISC complex. Once activated Caspase-8 cleaves and activates Caspase-3, Caspase-4 (P70343), Caspase-6 (CPX-3944), Caspase-7 (CPX-3947) and Caspase-9 (CPX-3801 and CPX-3824).

Properties: Caspase-8 p18 and p10 subunits are folded into a compact cylinder of ~28 x 37 x 48 A. The protein has an alpha/beta folding motif with a central six-stranded beta-sheet with five parallel strands and one antiparallel strand. In the heterotetramer, the first segment of the p10 subunit and the last segment of the p18 subunit extend from the compact structure in an antiparallel fashion and interact with the other heterodimer. The approximate area of the solvent accessible interface between the two dimers is 2100 A^2.

Gene Ontology: extrinsic apoptotic signaling pathway via death domain receptors (GO:0008625); caspase complex (GO:0008303); cysteine-type endopeptidase activity (GO:0004197); proteolysis (GO:0006508); death effector domain binding (GO:0035877); cytoplasm (GO:0005737)